MNXR181095: alcohol dehydrogenase [NAD(P)+]

Reaction: NADH (MNXM10) + decanal (MNXM7260) = (1S,2S,4S)-dihydrocarveol (MNXM4908) + NAD(+) (MNXM8)
Not balanced or not checked.
Compounds:
- NADH (MNXM10; chebi:57945), C21H27N7O14P2, charge -2, SMILES NC(=O)C1=CN([C@@H]2O[C@H](COP(=O)([O-])OP(=O)([O-])OC[C@H]3O[C@@H](N4C=NC5=C4N=CN=C5N)[C@H](O)[C@@H]3O)[C@@H](O)[C@H]2O)C=CC1
- decanal (MNXM7260; chebi:31457), C10H20O, charge 0, SMILES CCCCCCCCCC=O
- (1S,2S,4S)-dihydrocarveol (MNXM4908; chebi:50235), C10H18O, charge 0, SMILES C=C(C)[C@H]1CC[C@H](C)[C@@H](O)C1
- NAD(+) (MNXM8; chebi:57540), C21H26N7O14P2, charge -1, SMILES NC(=O)C1=CC=C[N+]([C@@H]2O[C@H](COP(=O)([O-])OP(=O)([O-])OC[C@H]3O[C@@H](N4C=NC5=C4N=CN=C5N)[C@H](O)[C@@H]3O)[C@@H](O)[C@H]2O)=C1
EC numbers: 1.1.1.71 (alcohol dehydrogenase [NAD(P)(+)])

The same reaction in each source database:
- ModelSEED rxn35759 (alcohol dehydrogenase [NAD(P)+]; ALCOHOL-DEHYDROGENASE-NADP+-RXN.c.metaexp.CPD-10026_CPD-8490_NAD_NADH; alcohol dehydrogenase [NAD(P)]; alcohol:NAD(P)+ oxidoreductase; aldehyde reductase (NADPH/NADH); retinal reductase): NAD + 3 H+ + (1S,2S,4S)-Dihydrocarveol = NADH + Decanal
